MNXR142288: RXN-4316.c

Reaction: 9-ribosyl-trans-zeatin = N(6)-(Delta(2)-isopentenyl)adenosine + H2O
Not balanced or not checked.
Compounds:
- 9-ribosyl-trans-zeatin (MNXM2871; chebi:71693), C15H21N5O5, charge 0, SMILES C/C(=C\CNC1=NC=NC2=C1N=CN2[C@@H]1O[C@H](CO)[C@@H](O)[C@H]1O)CO
- N(6)-(Delta(2)-isopentenyl)adenosine (MNXM3661; chebi:62881), C15H21N5O4, charge 0, SMILES CC(C)=CCNC1=NC=NC2=C1N=CN2[C@@H]1O[C@H](CO)[C@@H](O)[C@H]1O
- H2O (WATER; mnx:WATER), H2O, charge 0, SMILES [H]O[H]

The same reaction in each source database:
- ModelSEED rxn07855 (RXN-4316.c): H2O + Isopentenyl adenosine = 2 H+ + trans-Zeatin riboside
- ModelSEED rxn32696 (RXN-4316; rxn1160_p): H2O + Isopentenyl adenosine = 2 H+ + trans-Zeatin riboside
